# RPRD2 (regulation of nuclear pre-mRNA domain containing 2)

Organism: Homo sapiens
Source: CollecTRI2
Regulator class: candidate transcription cofactor
Content: signed links from curated resources and from text mining of abstracts (ExTRI2); counts in brackets are statements of an increase or a decrease

Targets with no sign in the literature, given a positive sign by the database's default rules (2):
- TIMP3 (TIMP metallopeptidase inhibitor 3): ExTRI2; PMID 28740544
- RECK (reversion inducing cysteine rich protein with kazal motifs): ExTRI2; PMID 28740544
